L-Normetanephrine (cpd03318) in ModelSEED biochemistry

formula C9H14NO3, charge 1, mass 184.0; SMILES COc1cc([C@@H](O)C[NH3+])ccc1O; InChIKey YNYAYWLBAHXHLL-QMMMGPOBSA-O

Synonyms: (2R)-2-hydroxy-2-(4-hydroxy-3-methoxyphenyl)ethanaminium; (R)-normetanephrine; normetadrenaline; normetanephrine

KEGG C05589; MetaCyc CPD-11875; ChEBI 189645; BiGG normete__L

Formed in:
- S-Adenosyl-L-methionine + Arterenol <=> S-Adenosyl-homocysteine + H+ + L-Normetanephrine (rxn01838, EC 2.1.1.6)
Consumed in:
- H2O + O2 + L-Normetanephrine => NH3 + H2O2 + 3-Methoxy-4-hydroxyphenylglycolaldehyde (rxn03345, EC 1.4.3.4)
- S-Adenosyl-L-methionine + L-Normetanephrine <=> S-Adenosyl-homocysteine + H+ + L-Metanephrine (rxn56974)